Organism: Mus musculus

Ligands in cell-cell communication lists:
Shbg (Sex hormone-binding globulin): listed by CellTalkDB, ConnectomeDB2025, LIANA mouse consensus; inferred from the human pair; PMID 31857654, 27673554
Agt (Angiotensinogen): listed by NicheNet v1; predicted
Avp (Vasopressin-neurophysin 2-copeptin): listed by NicheNet v1; predicted
Bglap2 (Osteocalcin-2): listed by ConnectomeDB2025; inferred from the human pair; PMID 27673554
Cck (Cholecystokinin): listed by NicheNet v1; predicted
Edn1 (Endothelin-1): listed by NicheNet v1; predicted
Edn2 (Endothelin-2): listed by NicheNet v1; predicted
Edn3 (Endothelin-3): listed by NicheNet v1; predicted
F2 (Prothrombin): listed by NicheNet v1; predicted
Gast (Gastrin): listed by NicheNet v1; predicted
Gcg (Pro-glucagon): listed by NicheNet v1; predicted
Ghrl (Appetite-regulating hormone): listed by NicheNet v1; predicted
Glycine: listed by MEBOCOST; metabolite receptor
Gnrh1 (Progonadoliberin-1): listed by NicheNet v1; predicted
Grp (Gastrin-releasing peptide): listed by NicheNet v1; predicted
Hcrt (Hypocretin neuropeptide precursor): listed by NicheNet v1; predicted
L-Alanine: listed by MEBOCOST; metabolite receptor
L-Arginine: listed by MEBOCOST; metabolite receptor; PMID 22714012
L-Glutamine: listed by MEBOCOST; metabolite receptor
L-Lysine: listed by MEBOCOST; metabolite receptor
L-Serine: listed by MEBOCOST; metabolite receptor
Nmb (Neuromedin-B): listed by NicheNet v1; predicted
Npff (Pro-FMRFamide-related neuropeptide FF): listed by NicheNet v1; predicted
Nts (Neurotensin/neuromedin N): listed by NicheNet v1; predicted
Ornithine: listed by MEBOCOST; metabolite receptor
Oxt (Oxytocin-neurophysin 1): listed by NicheNet v1; predicted
Pmch (Pro-MCH): listed by NicheNet v1; predicted
Prok1 (Prokineticin-1): listed by NicheNet v1; predicted
Qrfp (Orexigenic neuropeptide QRFP): listed by NicheNet v1; predicted
Saa1 (Serum amyloid A-1 protein): listed by NicheNet v1; predicted
Testosterone: listed by MEBOCOST; metabolite receptor; PMID 26785252, 29468843, 24032653, 24998176, 22374969, 24193547, 25093461, 27673554, 33474566, 28180060, 26440882, 31558901
Trh (Pro-thyrotropin-releasing hormone): listed by NicheNet v1; predicted
Uts2 (Urotensin-2): listed by NicheNet v1; predicted
Uts2b (Urotensin-2B): listed by NicheNet v1; predicted
Xcl1 (Lymphotactin): listed by NicheNet v1; predicted

Receptor: Gprc6a
Protein name: G protein-coupled receptor family C group 6 member A